Ddb1 (MGI:MGI:1202384)
Organism: Mus musculus, Homo sapiens
Type: Gene Ontology causal activity model

Annotated activities:
- Ddb1 acts causally upstream of or within proteasomal protein catabolic process (input RGS2) [sequence orthology: PMID 25970626]
- Ddb1 acts causally upstream of or within Wnt signaling pathway [direct assay: PMID 19056892]
- Ddb1 acts causally upstream of or within negative regulation of apoptotic process [mutant phenotype: PMID 24357321]
Other statements:
- Ddb1 (part of Cul4B-RING E3 ubiquitin ligase complex) [sequence orthology: GO_REF:0000008]